CLSTN1 (Homo sapiens): relations recorded in Comparative Toxicogenomics Database
Gene-to-gene relations here were derived automatically, often by joining two papers through a shared chemical. They need not mean that one gene acts on the other.

CLSTN1 has its expression controlled by INS [PMID 28628672].
CLSTN1 has its state changed by ABCB1 [PMID 25728017, 28903495]; ALAD [PMID 16341691, 19515364, 20510440, 28903495, 30025905, 30081045]; ALDH2 [PMID 28212632, 28903495]; BACH1 [PMID 28903495, 36096218]; FLOT1 [PMID 22669515, 25895662]; FLOT2 [PMID 22669515, 25895662]; GCLM [PMID 25728017, 28903495]; GSTT1 [PMID 25728017, 28903495]; HECTD4 [PMID 28212632, 28903495]; MT2A [PMID 22005883, 28903495]; MYL2 [PMID 28212632, 28903495]; SLC11A2 [PMID 25483413, 28903495]; SLC4A7 [PMID 17687451, 28903495]; STIM1 [PMID 24953315, 28903495]; TRPC1 [PMID 24953315, 28903495]; VDR [PMID 19515364, 20692022, 23433214, 28903495].
CLSTN1 is affected by 17beta-estradiol [PMID 16514628]; 2-methylcholine [PMID 21179406]; 3-isobutyl-1-methyl-7H-xanthine [PMID 28628672]; Aflatoxin B2 alpha [PMID 30157460]; Arsenic Trioxide [PMID 22521957]; CGP 52608 [PMID 28238834]; N(alpha)-methyl-L-tryptophan [PMID 31054353]; afimoxifene [PMID 16514628]; aflatoxin B1 [PMID 30157460]; all-trans-retinoic acid [PMID 33167477]; azoxystrobin [PMID 33512557]; benzo[a]pyrene [PMID 27901495]; bisphenol F [PMID 28628672]; butan-1-ol [PMID 29432896]; chloropicrin [PMID 28476498]; cobalt dichloride [PMID 19320972]; crocidolite asbestos [PMID 29553831]; cyclosporin A [PMID 25562108]; dexamethasone [PMID 28628672]; fulvestrant [PMID 16514628]; indometacin [PMID 28628672]; lead(0) [PMID 28903495]; paracetamol [PMID 22230336]; picoxystrobin [PMID 33512557]; pyrimidifen [PMID 33512557].
CLSTN1 is affected by raloxifene hydrochloride [PMID 16514628]; rotenone [PMID 33512557]; silicon dioxide [PMID 25895662]; tert-butyl hydroperoxide [PMID 15336504]; urethane [PMID 28818685]; valproic acid [PMID 23179753, 27188386, 29154799].
CLSTN1 is in a complex with RORA.